Text mining of the figure suggests these Homo sapiens genes: EGFR, EGF, DUSP9, DUSP16, GATA3, FOXO3, ZFP36L1, NANOG, MIR200B, SNAI2, XIAP, SUZ12

Caption: Activation of MAPK signaling pathway in BCSCs. Cooperation between EGFR and HER2 promotes EMT, tumor growth, motility, and ALDH activity through activation of MNK and XIAP in a MAPK-dependent manner. In addition, chemotherapy promotes EMT and induces MAPK signaling pathway and expression of Nanog/KIF4 in a HIF1-dependent manner.
Paper: Mechanistic Pathways of Malignancy in Breast Cancer Stem Cells. Saghar Yousefnia, et al. Front Oncol. 2020;10:452. PMC7212408, F2
Pathway figure: Activation of MAPK signaling pathway in BCSCs
